Pathway figure: Inflammatory signaling pathway regulated by UPR
Paper: Understanding the impact of ER stress on lung physiology. Zhiling Fu, et al. Front Cell Dev Biol. 2024;12(NA). PMC11688383, F3
Text mining of the figure suggests these Homo sapiens genes: ATF6, TRAF2, ATF4, ATF5, TXNIP

Caption: The inflammatory signaling pathway regulated by UPR. IRE1α-dependent sXBP1 activation during the inflammation of human bronchial epithelia can trigger the storage of Ca2+ in the ER and subsequently amplify Ca2+-dependent cytokine generation and release. IRE1α activation leads to the recruitment of TRAF2 and ASK-1, which activate JNK and NF-κB, leading to the production of inflammatory cytokines. The IRE1/TRAF2/ASK1 complex activates inhibitory κ B kinase, which induces the phosphorylation of IκB, leading to the translocation of NF-κB into the nucleus and induction of expression of inflammatory cytokine genes. PERK signaling can activate the signaling of TXNIP, leading to the upregulation of inflammasomes such as NLRP3. PERK modulates NF-κB activation and apoptosis by activating the eIF2α-ATF4-CHOP axis. Additionally, the activation of ATF6 can cause transient phosphorylation of AKT, leading to the activation of NF-κB. ATF6 also positively affects NF-κB activation by inhibiting AKT/GSK3β
